3-hydroxydecanoyl-[acp] dehydrase (3-hydroxydecanoyl-[acyl-carrier-protein] dehydratase, fabA, UniProt A6V7I3)

Organism: Pseudomonas paraeruginosa PA7
EC: 4.2.1.59; 5.3.3.14
Copies in the complex: 2

Function
Necessary for the introduction of cis unsaturation into fatty acids. Catalyzes the dehydration of (3R)-3-hydroxydecanoyl-ACP to E-(2)-decenoyl-ACP and then its isomerization to Z-(3)-decenoyl-ACP. Can catalyze the dehydratase reaction for beta-hydroxyacyl-ACPs with saturated chain lengths up to 16:0, being most active on intermediate chain length.

Reactions catalysed
an (R)-3-hydroxydecanoyl-[acp]  => Water + a trans-Δ2-decenoyl-[acp] 
a trans-Δ2-decenoyl-[acp]  => cis-Δ3-decenoyl-ACP
(3R)-3-Hydroxyacyl-[acyl-carrier protein]  => Water +  trans-2-enoyl-[acyl-carrier protein]